Left side:
- octacosanoyl-CoA [montanoyl-CoA(4−)]: CHEBI:74141; formula C49H86N7O17P3S, charge -4; SMILES CCCCCCCCCCCCCCCCCCCCCCCCCCCC(=O)SCCNC(=O)CCNC(=O)[C@H](O)C(C)(C)COP(=O)([O-])OP(=O)([O-])OC[C@H]1O[C@@H](n2cnc3c(N)ncnc32)[C@H](O)[C@@H]1OP(=O)([O-])[O-]
- acetyl-CoA [acetyl-CoA(4−)]: CHEBI:57288; formula C23H34N7O17P3S, charge -4; SMILES CC(=O)SCCNC(=O)CCNC(=O)[C@H](O)C(C)(C)COP(=O)([O-])OP(=O)([O-])OC[C@H]1O[C@@H](n2cnc3c(N)ncnc32)[C@H](O)[C@@H]1OP(=O)([O-])[O-]
Right side:
- 3-oxo-triacontanoyl-CoA [3-oxotriacontanoyl-CoA(4−)]: CHEBI:74228; formula C51H88N7O18P3S, charge -4; SMILES CCCCCCCCCCCCCCCCCCCCCCCCCCCC(=O)CC(=O)SCCNC(=O)CCNC(=O)[C@H](O)C(C)(C)COP(=O)([O-])OP(=O)([O-])OC[C@H]1O[C@@H](n2cnc3c(N)ncnc32)[C@H](O)[C@@H]1OP(=O)([O-])[O-]
- CoA [coenzyme A(4−)]: CHEBI:57287; formula C21H32N7O16P3S, charge -4; SMILES CC(C)(COP(=O)([O-])OP(=O)([O-])OC[C@H]1O[C@@H](n2cnc3c(N)ncnc32)[C@H](O)[C@@H]1OP(=O)([O-])[O-])[C@@H](O)C(=O)NCCC(=O)NCCS
Reaction SMILES (left to right): CCCCCCCCCCCCCCCCCCCCCCCCCCCC(=O)SCCNC(=O)CCNC(=O)[C@H](O)C(C)(C)COP(=O)([O-])OP(=O)([O-])OC[C@H]1O[C@@H](N2C=NC3=C2N=CN=C3N)[C@H](O)[C@@H]1OP(=O)([O-])[O-].CC(=O)SCCNC(=O)CCNC(=O)[C@H](O)C(C)(C)COP(=O)([O-])OP(=O)([O-])OC[C@H]1O[C@@H](N2C=NC3=C2N=CN=C3N)[C@H](O)[C@@H]1OP(=O)([O-])[O-]>>CCCCCCCCCCCCCCCCCCCCCCCCCCCC(=O)CC(=O)SCCNC(=O)CCNC(=O)[C@H](O)C(C)(C)COP(=O)([O-])OP(=O)([O-])OC[C@H]1O[C@@H](N2C=NC3=C2N=CN=C3N)[C@H](O)[C@@H]1OP(=O)([O-])[O-].CC(C)(COP(=O)([O-])OP(=O)([O-])OC[C@H]1O[C@@H](N2C=NC3=C2N=CN=C3N)[C@H](O)[C@@H]1OP(=O)([O-])[O-])[C@@H](O)C(=O)NCCC(=O)NCCS
Status: preliminary, chemically balanced.

Enzymes curated in Swiss-Prot (5 proteins, 3 organisms):
- Homo sapiens (Human): ACAA1, 3-ketoacyl-CoA thiolase, peroxisomal (P09110; physiological direction right-to-left; curator inference; PMID:11734571)
- Mus musculus (Mouse): Acaa1b, 3-ketoacyl-CoA thiolase B, peroxisomal (Q8VCH0; physiological direction right-to-left; by similarity); Acaa1a, 3-ketoacyl-CoA thiolase A, peroxisomal (Q921H8; physiological direction right-to-left; by similarity)
- Rattus norvegicus (Rat): Acaa1b, 3-ketoacyl-CoA thiolase B, peroxisomal (P07871; physiological direction right-to-left; by similarity); Acaa1a, 3-ketoacyl-CoA thiolase A, peroxisomal (P21775; physiological direction right-to-left; by similarity)

Literature: PMID:35951481

These participants make up RHEA:85327: octacosanoyl-CoA + acetyl-CoA = 3-oxo-triacontanoyl-CoA + CoA
Comment: Inferred from experimental evidence in parent RHEA:21564.
Specific form of: a very long-chain fatty acyl-CoA + acetyl-CoA = a very-long-chain 3-oxoacyl-CoA + CoA (RHEA:78895)
